PET18 (SGD:S000000613)
Organism: Saccharomyces cerevisiae S288C
Type: Gene Ontology causal activity model

Annotated activities:
- PET18 has no recorded molecular function [no data found: GO_REF:0000015]
- PET18 acts in thiamine metabolic process [expression pattern: PMID 10383756]
Other statements:
- PET18 (located in cytosol) [direct assay: PMID 16850348]